EC 2.5.1.51: beta-pyrazolylalanine synthase (BRENDA)
Reaction: O-acetyl-L-serine + pyrazole = 3-(Pyrazol-1-yl)-L-alanine + acetate
Class: Transferases > Transferring alkyl or aryl groups, other than methyl groups > Transferring alkyl or aryl groups, other than methyl groups (only sub-subclass identified to date)
Synonyms: beta-(1-Pyrazolyl)alanine synthase, beta-pyrazolealanine synthase, beta-pyrazolylalanine synthase (acetylserine), BPA-synthase, EC 4.2.99.14, Pyrazolealanine synthase, pyrazolylalaninase, synthase, pyrazolealanine
MetaCyc pathways: D-cycloserine biosynthesis; beta-pyrazole-1-ylalanine biosynthesis
BRENDA pathways: D-cycloserine biosynthesis

Murakoshi, I.; Ikegami, F.; Hinuma, Y.; Hanma, Y. Purification and characterization of beta-(pyrazol-1-yl)-L-alanine synthase from Citrullus vulgaris (1984), Phytochemistry, 23, 973-977.
Organisms: Citrullus lanatus subsp. vulgaris
Natural substrates and products: O3-acetyl-L-serine + pyrazole -> 3-(pyrazol-1-yl)-L-alanine + acetate (involved in biosynthesis of heterocyclic beta-substituted alanines)
Substrates and products: O-succinyl-L-serine + pyrazole -> 3-(pyrazol-1-yl)-L-alanine + succinate (at 16% the rate of O-acetyl-L-serine); O-sulfo-L-serine + pyrazole -> 3-(pyrazol-1-yl)-L-alanine + SO42- (at 2.5% the rate of O-acetyl-L-serine); O3-acetyl-L-serine + 3-amino-1,2,4-triazole -> 3-(3-amino-1,2,4-triazol-1-yl)-L-alanine + acetate (at 11% the rate of pyrazole); O3-acetyl-L-serine + N-hydroxyurea -> O-ureidoserine + acetate (at 9% the rate of pyrazole); O3-acetyl-L-serine + pyrazole -> 3-(pyrazol-1-yl)-L-alanine + acetate (highly specific)
Cofactors: pyridoxal 5'-phosphate (requirement, enzyme bound, 1 mol pyridoxal 5'-phosphate per mol subunit, further increase of activity by 40% by adding pyridoxal phosphate)
Inhibitors (-): hydroxylamine (50 mM, almost complete inhibition); KCN (10 mM, almost complete inhibition)
KM: 2.5 mM for O-acetylserine; 74 mM for pyrazole
Specific activity: 0.355 µmol/min/mg
Source tissue: barely detectable in dry seeds; seedling (cotyledons removed, 1 week old)
Subunits: dimer (2 * 32000, SDS-PAGE)
Molecular weight: 32000 Da (2 * 32000, SDS-PAGE); 58000 Da (gel filtration)
pH optimum: 7.3-7.4
pH range: 6.5-8.5 (about half-maximal activity at pH 6.5 and 8.5)
Stability: freeze-thawing or lyophilization inactivates; sensitive to freezing even in the presence of 20% glycerol
Storage: 0-2°C, stable for at least 1 month
Purification: partial

Murakoshi, I.; Kuramoto, H.; Haginiwa, J. The enzymic synthesis of beta-substituted alanines (1972), Phytochemistry, 11, 177-182.
Organisms: Citrullus lanatus subsp. vulgaris
Substrates and products: O3-acetyl-L-serine + pyrazole -> 3-(pyrazol-1-yl)-L-alanine + acetate (highly specific)
Inhibitors (-): no inhibition by pyridoxal phosphate
Source tissue: seedling
pH optimum: 7.3
Storage: 0°C, crude enzyme preparation, 25% loss of activity within 22 h
Purification: partial